Pathway figure: The 3-hydroxypropionate/4-hydroxybutyrate CO2 fixation cycle that is potentially operative in Calditenuis aerorheumensis (modified from )
Paper: Ecophysiology of an uncultivated lineage of Aigarchaeota from an oxic, hot spring filamentous ‘streamer' community. Jacob P Beam, et al. ISME J. 2016 Jan;10(1):210-224. PMC4681859, F7

Caption: The 3-hydroxypropionate/4-hydroxybutyrate CO2 fixation cycle that is potentially operative in Calditenuis aerorheumensis (modified from ). mRNA reads from OS mapped to this pathway are reported as RPKM to take into account varying transcript lengths of the corresponding genes. Enzymes in the cycle: 1, acetyl-CoA carboxylase; 2, malonyl-CoA reductase; 3, malonate semialdehyde reductase; 4, 3-hydroxypropionyl-CoA synthetase; 5, 3-hydroxypropionyl-CoA dehydratase; 6, acryloyl-CoA reductase; 7, propionyl-CoA carboxylase; 8, methylmalonyl-CoA epimerase; 9, methylmalonyl-CoA mutase; 10, succinyl-CoA reductase; 11, succinate semialdehyde reductase; 12, 4-hydroxybutyryl-CoA synthetase; 13, 4-hydroxybutyryl-CoA dehydratase; 14, crotonyl-CoA hydratase; 15, 3-hydroxybutyryl-CoA dehydrogenase; 16, acetoacetyl-CoA β-ketothiolase. Note: 1, missing the biotin carboxylase subunit of bifunctional acetyl/propionyl-CoA carboxylase. Genes and corresponding RPKM values are presented in .
